Organism: Mus musculus

Receptors in cell-cell communication lists:
Grin2d (Glutamate receptor ionotropic, NMDA 2D): listed by OmniPath ligrecextra; PMID 32196115, 10862698
Lrp1 (Prolow-density lipoprotein receptor-related protein 1): listed by CellTalkDB; PMID 27925208
Tlr4 (Toll-like receptor 4): listed by OmniPath ligrecextra; PMID 22528050

Ligand: Hspa1b
Protein name: Heat shock 70 kDa protein 1B